Pathway figure: Gut–brain axis pathway
Paper: Gut Microbiota and Short-Chain Fatty Acids: Key Factors in Pediatric Obesity and Therapeutic Targets. Alin Constantin Pînzariu, et al. Int J Mol Sci. 2025 Dec;26(23). PMC12692332, F3
Candidate Homo sapiens genes, from OCR of the figure and alias matching: SLC5A8, ARC, NPY, NTS, PYY

Caption: The gut–brain axis pathway. Nucleus tractus solitarius—NTS; arcuate nucleus of the hypothalamus—ARC; blood–brain barrier—BBB; neuropeptide Y—NPY; histone deacetylase—HDAC; solute carrier family 5-associated 8—SLC5A8; G-protein receptor 41—GPR41; G-protein receptor 43—GPR43; G-protein-coupled receptor 109 A (HCAR2)—GPR109a; glucagon-like peptide-1—GLP-1; glucagon-like peptide-2—GLP-2; peptide YY—PYY
